MNXR192713: 3,4-dihydroxybenzoate--[aryl-carrier protein] ligase

Reaction: Aryl-carrier protein + 3,4-dihydroxybenzoate + ATP = 3,4-Dihydroxybenzoyl-[aryl-carrier protein] + diphosphate + AMP
Not balanced or not checked.
Compounds:
- Aryl-carrier protein (MNXM1133732; keggC:C20665), H4S*, charge 0, SMILES [H]S[*]([H])([H])[H]
- 3,4-dihydroxybenzoate (MNXM1137687; chebi:36241), C7H5O4, charge -1, SMILES O=C([O-])C1=CC(O)=C(O)C=C1
- ATP (MNXM3; chebi:30616), C10H12N5O13P3, charge -4, SMILES NC1=NC=NC2=C1N=CN2[C@@H]1O[C@H](COP(=O)([O-])OP(=O)([O-])OP(=O)([O-])[O-])[C@@H](O)[C@H]1O
- 3,4-Dihydroxybenzoyl-[aryl-carrier protein] (MNXM1133733; keggC:C20883), C7H5O3S*, charge 0, SMILES [*]SC(=O)C1=CC(O)=C(O)C=C1
- diphosphate (MNXM11; chebi:33019), HO7P2, charge -3, SMILES [H]OP(=O)([O-])OP(=O)([O-])[O-]
- AMP (MNXM728294; chebi:456215), C10H12N5O7P, charge -2, SMILES NC1=NC=NC2=C1N=CN2[C@@H]1O[C@H](COP(=O)([O-])[O-])[C@@H](O)[C@H]1O
EC numbers: 6.2.1.62 (3,4-dihydroxybenzoate--[aryl-carrier protein] ligase)

The same reaction in each source database:
- KEGG R12575: ATP + 3,4-Dihydroxybenzoate + Aryl-carrier protein <=> AMP + Diphosphate + 3,4-Dihydroxybenzoyl-[aryl-carrier protein]
